# References for The Polymeric Nanofluidic Membrane (PNM) Family (TC 1.D.240)

Chen, X.C., H. Zhang, S.H. Liu, Y. Zhou, and L. Jiang. (2022). Engineering Polymeric Nanofluidic Membranes for Efficient Ionic Transport: Biomimetic Design, Material Construction, and Advanced Functionalities. ACS Nano 16: 17613-17640.